Relations of Homo sapiens GPS1 in Comparative Toxicogenomics Database, through Pathway Commons
This database curates links between chemicals and genes. Its gene-to-gene pairs are inferred by rule, often only because both genes are linked to the same chemical, so the cited papers may not show a direct effect.

GPS1 has its expression controlled by ESR2 [PMID 20884965]; FGF2 [PMID 37664457].
GPS1 has its state changed by AQP7 [PMID 11972053, 32406909]; AQP9 [PMID 11972053, 19341753, 32406909]; AS3MT [PMID 28537708, 32406909]; CTSL [PMID 23968587, 32406909]; GSTO1 [PMID 16930657, 32406909]; PNP [PMID 12928150, 19248796, 32406909]; SLCO1B1 [PMID 16479312, 32406909].
GPS1 is affected by 14-Deoxy-11,12-didehydroandrographolide [PMID 22101062]; 2,4-dibromophenyl 2,4,6-tribromophenyl ether [PMID 31675489]; 4,4'-sulfonyldiphenol [PMID 34186270]; FR900359 [PMID 37730182]; acrolein [PMID 32699268]; acrylamide [PMID 32763439]; alpha-pinene [PMID 32699268]; arsenite(3-) [PMID 32406909]; benzo[a]pyrene [PMID 27901495]; bisphenol A [PMID 15215581, 31675489, 34186270, 37567409]; cadmium dichloride [PMID 26220685]; caffeine [PMID 35688186]; copper(II) sulfate [PMID 19549813]; crocidolite asbestos [PMID 17331233]; doxorubicin [PMID 29803840]; genistein [PMID 20884965]; ivermectin [PMID 32959892]; lead(0) [PMID 19921347]; ozone [PMID 32699268]; rotenone [PMID 33512557]; sodium arsenite [PMID 34032870]; valproic acid [PMID 29154799]; volatile organic compound [PMID 32699268].
GPS1 is in a complex with G3BP1.